A human signalling or metabolic network element (an asterisk marks a variant)

Definition:
C -| TLR2

Steps:
1. C inhibits TLR2.

Perturbants:
  K23129 (C)  C; HBV capsid protein

Genes:
  TLR2; toll like receptor 2 (GeneID 7097)

This network is HBV HBe to TLR2/4-NFKB signaling pathway.
KEGG network element N00556, Homo sapiens
Type: Pathogen

Network maps:
  TLR signaling (nt06517)
  Hepatocellular carcinoma (nt06263)
  Hepatitis B virus (HBV) (nt06162)

Pathways:
  Hepatitis B (hsa05161)

Diseases:
  Hepatocellular carcinoma (H00048)

References:
  Dandri M and Locarnini S. New insight in the pathobiology of hepatitis B virus infection. Gut 61 Suppl 1:i6-17 (2012) doi:10.1136/gutjnl-2012-302056
  Revill P and Yuan Z. New insights into how HBV manipulates the innate immune response to establish acute and persistent infection. Antivir Ther 18:1-15 (2013) doi:10.3851/IMP2542
